Representation of S100B effects on Caco-2 cells
S100B Protein Stimulates Proliferation and Angiogenic Mediators Release through RAGE/pAkt/mTOR Pathway in Human Colon Adenocarcinoma Caco-2 Cells. Luisa Seguella, et al. Int J Mol Sci. 2019 Jul;20(13):3240. PMC6651655, F3

Representation of S100B effects on Caco-2 cells. (A) S100B interacts at RAGE receptors and downstream activates p38/Akt signaling pathway leading to cell proliferation, increased release of cell migration and angiogenesis. (B) S100B effects are blocked by specific S100BmAb, as well as, RAGE specific antibody and p38/Akt inhibitor SB203580, leading to a significant control of angiogenesis and cell invasion in vitro.

Text mining of the figure suggests these Homo sapiens genes: S100B, MTOR, ELL
